Organism: Aspergillus niger (strain ATCC MYA-4892 / CBS 513.88 / FGSC A1513)

Member: Very-long-chain 3-oxoacyl-CoA reductase, gene An02g03570, UniProt A2QCH3, EC 1.1.1.330
  a very-long-chain (3R)-3-hydroxyacyl-CoA + NADP(+) = a very-long-chain 3-oxoacyl-CoA + NADPH + H(+) [RHEA:48680]
  Location: Endoplasmic reticulum membrane; Single-pass membrane protein
  Evidence for the pathway: by similarity

Pathway: fatty acid biosynthesis (lipid metabolism) in Aspergillus niger (strain ATCC MYA-4892 / CBS 513.88 / FGSC A1513).
